# RACK1
Type: protein
Organism: Homo sapiens
Identifier: P63244
Protein name: Small ribosomal subunit protein RACK1

Curated causal relations that act on it:
- JUN (Transcription factor Jun) increases the expression of RACK1.
  Evidence (PMID 17482134; Homo sapiens, A-375 cell): In turn, c-Jun induces expression of RACK1, which is required for JNK activation by PKC, pointing to a c-Jun/RACK1/PKC/JNK feedback loop.
- ABL1 (Tyrosine-protein kinase ABL1) up-regulates RACK1 by phosphorylation at Tyr52 (LTRDETNyGIPQRAL).
  Evidence (PMID 19423701; Homo sapiens): Phosphorylation of rack1 on tyrosine 52 by c-abl is required for insulin-like growth factor i-mediated regulation of focal adhesion kinase.Tyrosine 52 is further shown to be phosphorylated by c-abl kinase, and the c-abl inhibitor sti571 disrupts fak interaction with rack1
- SRC (Proto-oncogene tyrosine-protein kinase Src) up-regulates RACK1 by phosphorylation at Tyr228 (LNEGKHLyTLDGGDI), Tyr246 (LCFSPNRyWLCAATG).
  Evidence (PMID 12400005; Homo sapiens): We found that rack1 is a src substrate. Moreover, src activity is necessary for both the tyrosine phosphorylation of rack1 and the binding of rack1 to src's sh2 domain that occur following pkc activation. To identify the tyrosine(s) on rack1 that is phosphorylated by src, we generated and tested a series of rack1 mutants. We found that src phosphorylates rack1 on tyr 228 and/or tyr 246
- GNAS (Guanine nucleotide-binding protein G(s) subunit alpha isoforms XLas) down-regulates the activity of RACK1 by binding.
  Evidence (PMID 34657150; Homo sapiens, HEP-3B cell): The results showed that RACK1 severed as an oncogene to enhance the proliferation capacity of liver cancer cell lines, meanwhile, downregulated GNA14 expression in Huh7 cell lines reversed the effects of RACK1 on cell proliferation